Curated chemical-gene interactions, Comparative Toxicogenomics Database
Organism: organism not stated

Effects on cell and tissue processes:
- the compound inhibits the reaction [[auriculasin co-treated with TNFSF10 protein] results in increased apoptotic process], in Prostate, Tumor Cells, Cultured (PMID 30817944)

Compound: N-phenylmaleimide (MeSH C028525)
